GDP-alpha-D-mannose biosynthesis in Drosophila pseudoobscura pseudoobscura (Fruit fly)

Class: Nucleotide-sugar biosynthesis

Sub-pathway: GDP-alpha-D-mannose from alpha-D-mannose 1-phosphate (GTP route)
Step 1 of 1: Mannose-1-phosphate guanylyltransferase catalytic subunit beta, gene GA10892, UniProt Q295Y7, EC 2.7.7.13
  alpha-D-mannose 1-phosphate + GTP + H(+) <=> GDP-alpha-D-mannose + diphosphate [RHEA:15229]
  Cofactors: Mg(2+)
  Regulation: Enzyme activity is reduced by incorporation into the GMPPA-GMPPB mannose-1-phosphate guanylyltransferase complex. Allosterically inhibited, when part of the GMPPA-GMPPB complex, by GDP-alpha-D-mannose binding to Gmppa.
  Function: Catalytic subunit of the GMPPA-GMPPB mannose-1-phosphate guanylyltransferase complex (By similarity). Catalyzes the formation of GDP-mannose, an essential precursor of glycan moieties of glycoproteins and glycolipids (By similarity). Can catalyze the reverse reaction in vitro (By similarity). Together with GMPPA regulates GDP-alpha-D-mannose levels (By similarity).
  Evidence for the pathway: by similarity
